5-hydroxykynurenamine (Homo sapiens): relations recorded in Recon X
These relations were computed from reaction records, so a cited paper may support only one of the underlying steps.

5-hydroxykynurenamine is produced from 5-hydroxykynurenine.
5-hydroxykynurenamine is used to produce ammonium [PMID 8920635, 9653080, 15035803]; hydrogen peroxide [PMID 8920635, 9653080, 15035803]; quinoline-4,6-diol [PMID 8920635, 9653080, 15035803].